MNXR165247: reaction in the MetaNetX namespace

Reaction: pGp + 3 H(+) + 2 phosphate = guanosine 3',5'-bis(diphosphate) + 2 H2O
Mass and charge balanced.
Compounds:
- pGp (MNXM1100700; metacycM:CPD0-2634), C10H11N5O11P2, charge -4, SMILES NC1=NC2=C(N=CN2[C@@H]2O[C@H](COP(=O)([O-])[O-])[C@@H](OP(=O)([O-])[O-])[C@H]2O)C(=O)N1
- H(+) (MNXM1; mnx:PROTON), H, charge 1, SMILES [H+]
- phosphate (MNXM9; chebi:43474), HO4P, charge -2, SMILES [H]OP(=O)([O-])[O-]
- guanosine 3',5'-bis(diphosphate) (MNXM1189; chebi:77828), C10H12N5O17P4, charge -5, SMILES NC1=NC2=C(N=CN2[C@@H]2O[C@H](COP(=O)([O-])OP(=O)([O-])O)[C@@H](OP(=O)([O-])OP(=O)([O-])[O-])[C@H]2O)C(=O)N1
- H2O (WATER; mnx:WATER), H2O, charge 0, SMILES [H]O[H]

The same reaction in each source database:
- MetaCyc RXN0-7291: ppGpp + 2 H2O => pGp + 2 phosphate + 2 H+
- ModelSEED rxn44996: 2 H2O + Guanosine 3',5'-bis(diphosphate) = 2 Phosphate + guanosine 3',5'-bis(dihydrogen phosphate)
